EC 1.2.99.10: 4,4'-diapolycopenoate synthase

Other names: 4,4'-diapolycopenealdehyde oxidase
Class: Oxidoreductases (EC 1.-.-.-) > Acting on the aldehyde or oxo group of donors (EC 1.2.-.-) > With other acceptors (EC 1.2.99.-)
Reaction catalysed:
- all-trans-4,4'-diapolycopen-4-al + A + H2O = all-trans-4,4'-diapolycopen-4-oate + AH2 + H(+)
- all-trans-4,4'-diapolycopene-4,4'-dial + 2 A + 2 H2O = all-trans-4,4'-diapolycopene-4,4'-dioate + 2 AH2 + 2 H(+)
Rhea reactions: all-trans-4,4'-diapolycopene-4,4'-dial + 2 A + 2 H2O = all-trans-4,4'-diapolycopene-4,4'-dioate + 2 AH2 + 2 H(+) (RHEA:42380); all-trans-4,4'-diapolycopen-4-al + A + H2O = all-trans-4,4'-diapolycopen-4-oate + AH2 + H(+) (RHEA:44716)
Comments:
- The enzyme has been described from the bacteria Methylomonas sp. 16a and Bacillus indicus.
Pathways recorded on its proteins:
- Carotenoid biosynthesis (3)

Swiss-Prot proteins (3 in 3 organisms):
- Cytobacillus firmus (Bacillus firmus): crtNc (P0DPF0)
- Metabacillus indicus (Bacillus indicus): crtNc (P0DPE9)
- Methylomonas sp: ald (Q4VKV0)
